H2-Q10: innate immunity interactions
Curated in InnateDB. Organism: Mus musculus.

- H2-Q10 interacts with Irf8 (physical association; H2-Q10 dna). chromatin immunoprecipitation array, macrophage, ascites, PMID 21731497